MAGEA11 (Homo sapiens): relations recorded in Comparative Toxicogenomics Database
Gene-to-gene relations here were derived automatically, often by joining two papers through a shared chemical. They need not mean that one gene acts on the other.

MAGEA11 is affected by CGP 52608 [PMID 28238834]; N(alpha)-methyl-L-tryptophan [PMID 31054353]; benzo[a]pyrene [PMID 20106945]; cyclosporin A [PMID 20106945]; paracetamol [PMID 26690555]; valproic acid [PMID 28001369, 29154799].
MAGEA11 is in a complex with RORA.